3-(3-methoxyphenyl)-N-(3,4,5-trimethoxyphenyl)acrylamide
Homo sapiens, Comparative Toxicogenomics Database, MeSH C520945

3-(3-methoxyphenyl)-N-(3,4,5-trimethoxyphenyl)acrylamide results in decreased activity of protein:
- CYP1A1, CYP1B1 (PMID 17183067)

Interactions in context:
- 3-(3-methoxyphenyl)-N-(3,4,5-trimethoxyphenyl)acrylamide inhibits the reaction [Tetrachlorodibenzodioxin affects the localization of and results in increased activity of AHR protein] (PMID 17183067)
- 3-(3-methoxyphenyl)-N-(3,4,5-trimethoxyphenyl)acrylamide inhibits the reaction [9,10-Dimethyl-1,2-benzanthracene results in increased activity of CYP1A1 protein] (PMID 17183067)
- 3-(3-methoxyphenyl)-N-(3,4,5-trimethoxyphenyl)acrylamide inhibits the reaction [9,10-Dimethyl-1,2-benzanthracene results in increased expression of CYP1A1 mRNA] (PMID 17183067)
- 3-(3-methoxyphenyl)-N-(3,4,5-trimethoxyphenyl)acrylamide inhibits the reaction [Tetrachlorodibenzodioxin results in increased activity of CYP1A1 protein] (PMID 17183067)
- 3-(3-methoxyphenyl)-N-(3,4,5-trimethoxyphenyl)acrylamide inhibits the reaction [Tetrachlorodibenzodioxin results in increased expression of CYP1A1 mRNA] (PMID 17183067)
- 3-(3-methoxyphenyl)-N-(3,4,5-trimethoxyphenyl)acrylamide inhibits the reaction [9,10-Dimethyl-1,2-benzanthracene results in increased activity of CYP1A2 protein] (PMID 17183067)
- 3-(3-methoxyphenyl)-N-(3,4,5-trimethoxyphenyl)acrylamide inhibits the reaction [9,10-Dimethyl-1,2-benzanthracene results in increased expression of CYP1A2 mRNA] (PMID 17183067)
- 3-(3-methoxyphenyl)-N-(3,4,5-trimethoxyphenyl)acrylamide inhibits the reaction [Tetrachlorodibenzodioxin results in increased activity of CYP1A2 protein] (PMID 17183067)
- 3-(3-methoxyphenyl)-N-(3,4,5-trimethoxyphenyl)acrylamide inhibits the reaction [Tetrachlorodibenzodioxin results in increased expression of CYP1A2 mRNA] (PMID 17183067)
- 3-(3-methoxyphenyl)-N-(3,4,5-trimethoxyphenyl)acrylamide inhibits the reaction [9,10-Dimethyl-1,2-benzanthracene results in increased activity of CYP1B1 protein] (PMID 17183067)
- 3-(3-methoxyphenyl)-N-(3,4,5-trimethoxyphenyl)acrylamide inhibits the reaction [9,10-Dimethyl-1,2-benzanthracene results in increased expression of CYP1B1 mRNA] (PMID 17183067)
- 3-(3-methoxyphenyl)-N-(3,4,5-trimethoxyphenyl)acrylamide inhibits the reaction [Tetrachlorodibenzodioxin results in increased activity of CYP1B1 protein] (PMID 17183067)
- 3-(3-methoxyphenyl)-N-(3,4,5-trimethoxyphenyl)acrylamide inhibits the reaction [Tetrachlorodibenzodioxin results in increased expression of CYP1B1 mRNA] (PMID 17183067)
